Mosquito immune responses to arbovirus infections
Mosquito immune responses to arbovirus infections. Carol D. Blair, et al. Curr Opin Insect Sci. ;3:22-29. PMC4228475, Figure 1

Diagram showing the essential components of the mosquito exo-siRNA pathway that is the major anti-viral immune response: long virus-specific dsRNA, which serves as the PAMP; Dicer 2 (Dicer), which serves as the PRR; R2D2, the dsRNA-binding protein; Argonaute 2 (Ago2), which acts as effector in cleaving target viral mRNA.
